ethiin metabolism (MetaCyc pathway; reactions matched in BKMS-react)

1. O-acetyl-L-serine + ethylmercaptan = S-ethyl-L-cysteine + acetate
   enzyme: L-3-cyanoalanine synthase (EC 4.4.1.9) [Arabidopsis thaliana CYSC1, CYSD1, CYSD2]; no enzyme assigned; cysteine synthase (EC 2.5.1.47) [Saccharomyces cerevisiae S288C MET17, MCY1, HSU1; Escherichia coli K-12 cysK, cysM; Arabidopsis thaliana DES1, CYSC1, CYSD1, CYSD2, OASA1, OASC, OASB; Bacillus subtilis subsp. subtilis str. 168 cysK, ytkP]
   note: Two potential pathways are proposed for the biosynthesis of free S-allyl-L-cysteine; either by thioalk(en)ylation of O-acetylserine or direct alk(en)ylation of cysteine |CITS: [16010345]|.; natural substrates
   ids: MetaCyc RXN-8919; BRENDA BS368556
2. 2-aminoacrylate + H2O = pyruvate + NH3
   enzyme:  (EC SPONTANEOUS); 2-iminobutanoate/2-iminopropanoate deaminase (EC 3.5.99.10) [Homo sapiens RIDA; Mus musculus Rida; Escherichia coli K-12 ridA; Arabidopsis thaliana RIDA; Bacillus subtilis subsp. subtilis str. 168 ridA]
   note: spontaneous   two-step reaction (see R11100+R11099); natural substrates
   ids: KEGG R08698; MetaCyc RXN-8899; BRENDA BS454174
3. S-ethyl-L-cysteine + dioxygen + H2O = ethiin + hydrogen peroxide
   enzyme:  (EC 1.8.3)
   note: natural substrates
   ids: MetaCyc RXN-8915
4. ethiin = ethylsulfenate + 2-aminoprop-2-enoate
   enzyme: alliin lyase (EC 4.4.1.4)
   note: natural substrates
   ids: MetaCyc RXN-8916
5. ethylsulfenate = diethyl thiosulfinate + H2O
   enzyme: no enzyme assigned
   note: natural substrates
   ids: MetaCyc RXN-16200
Gene names in square brackets are Swiss-Prot proteins with that EC number.